Regulon: L13_leader regulon
Species: Streptococcus gordonii str. Challis substr. CH1
Database: RegPrecise 3
Biological process: Ribosome biogenesis
Regulator family: RF00555
Regulog: L13_leader - Streptococcaceae
Regulator type: RNA regulatory element
Size: 2 genes in 1 operons
Method: comparative genomics reconstruction; positions are relative to the first gene's start codon

Regulated operons:
Operon rplM-rpsI
  Element: GTATTGTTTACCCCA... at -101 (score 56.5)
  rplM (SGO_0358): LSU ribosomal protein L13p (L13Ae)
  rpsI (SGO_0359): SSU ribosomal protein S9p (S16e)
